5 reactions in ModelSEED biochemistry, ordered through shared intermediates.

1. ATP + D-glycero-alpha-D-manno-Heptose 7-phosphate <=> ADP + H+ + D-glycero-alpha-D-manno-Heptose 1,7-bisphosphate
  ATP:D-glycero-alpha-D-manno-heptose 7-phosphate 1-phosphotransferase, rxn16612; EC 2.7.1.168; dG'0 -2.6 +/- 0.4 kcal/mol (eQuilibrator)
2. H2O + D-glycero-alpha-D-manno-Heptose 1,7-bisphosphate <=> Phosphate + D-glycero-alpha-D-manno-Heptose 1-phosphate
  D-glycero-alpha-D-manno-heptose 1,7-bisphosphate 7-phosphohydrolase, rxn16613; EC 3.1.3.83; dG'0 -3.5 +/- 1.5 kcal/mol (dGPredictor)
3. GTP + H+ + D-glycero-alpha-D-manno-Heptose 1-phosphate <=> PPi + GDP-D-glycero-alpha-D-manno-heptose
  GTP:D-glycero-alpha-D-manno-heptose 1-phosphate guanylyltransferase, rxn16614; EC 2.7.7.71; dG'0 0.6 +/- 1.5 kcal/mol (dGPredictor)
4. Sedoheptulose7-phosphate <=> D-ALPHABETA-D-HEPTOSE-7-PHOSPHATE
  D-sedoheptulose 7-phosphate isomerase, rxn26079; EC 5.3.1.28; dG'0 0.6 +/- 0.6 kcal/mol (eQuilibrator)
5. ATP + D-ALPHABETA-D-HEPTOSE-7-PHOSPHATE <=> ADP + H+ + D-glycero-alpha-D-manno-Heptose 1,7-bisphosphate
  unnamed reaction, rxn42946; EC 2.7.1.168; dG'0 -2.6 +/- 0.4 kcal/mol (eQuilibrator)

The MetaCyc pathway above is GDP-D-glycero-α-D-manno-heptose biosynthesis.
Classes: GDP-sugar Biosynthesis; Sugar Nucleotide Biosynthesis; Sugar Biosynthesis; Carbohydrate Biosynthesis